A KEGG ortholog group

Functional classification
- KEGG Orthology (KO) > Brite Hierarchies > Viral protein families > Viral proteins
- Enzymes > 3. Hydrolases > 3.6  Acting on acid anhydrides > 3.6.1  In phosphorus-containing anhydrides > 3.6.1.23  dUTP diphosphatase
- Viral proteins > dsDNA viruses > Rudiviridae

The ortholog described above: Rudiviridae probable dUTP diphosphatase
KEGG ortholog K26406
Symbol: dut
EC: 3.6.1.23

Cross-references
- GO: 0004170

References
- Prangishvili D et al. Biochemical and phylogenetic characterization of the dUTPase from the archaeal virus SIRV. J Biol Chem 273:6024-9 (1998) PMID:9497317
